P15/16, cyclin D:Cdk4/6, pRb, E2F pathway
Hypo-phosphorylation of the retinoblastoma protein (pRb) by cyclin D:Cdk4/6 complexes results in active pRb. Sergei A. Ezhevsky, et al. Proc Natl Acad Sci U S A. 1997 Sep 30;94(20):10699-10704. PMC23451, F6

Model of p15/16, cyclin D:Cdk4/6, pRb, E2F pathway. Cyclin D:Cdk4/6 complexes associate with pRbs pocket domain and then proceed to hypo-phosphorylate pRb in early G1, and likely throughout the entire cell cycle. Hypo-phosphorylated pRb is active and binds to transcription factors, such as E2Fs. The initial hyper-phosphorylating inactivator of pRb is likely cyclin E:Cdk2 complexes expressed and activated at a position congruent with the passage through the late G1 restriction point. Hyper-phosphorylation of pRb results in the dissociation of E2Fs and subsequent activation of E2F-specific promoters, such as genes required for DNA synthesis. The presence of unphosphorylated pRb in TGF-β-treated wild-type cells and the apparent requirement of cyclin E:cdk complexes for prior hypo-phosphorylated pRb as an in vivo substrate () suggests that TGF-β signaling drives the cell further into a G0-like state.

Text mining of the figure suggests these Homo sapiens genes: E2F5, E2F4, E2F3, E2F6, E2F1, E2F2, CDKN2A, E2F7, E2F8, TGFB2, TGFB1, TGFB3
